Reaction: AH2 + diphosphate + nonaflavuxanthin = dimethylallyl diphosphate + all-trans-lycopene + A + H2O
Not balanced or not checked.
Compounds:
- AH2 (MNXM1105763; chebi:17499), H4*, charge 0, SMILES [H][*]([H])([H])[H]
- diphosphate (MNXM11; chebi:33019), HO7P2, charge -3, SMILES [H]OP(=O)([O-])OP(=O)([O-])[O-]
- nonaflavuxanthin (MNXM165018; chebi:139514), C45H64O, charge 0, SMILES C=C(C)C(C/C=C(\C)CO)CC/C(C)=C/C=C/C(C)=C/C=C/C(C)=C/C=C/C=C(C)/C=C/C=C(C)/C=C/C=C(\C)CCC=C(C)C
- dimethylallyl diphosphate (MNXM132; chebi:57623), C5H9O7P2, charge -3, SMILES CC(C)=CCOP(=O)([O-])OP(=O)([O-])[O-]
- all-trans-lycopene (MNXM1364638; chebi:15948), C40H56, charge 0, SMILES CC(C)=CCC/C(C)=C/C=C/C(C)=C/C=C/C(C)=C/C=C/C=C(C)/C=C/C=C(C)/C=C/C=C(\C)CCC=C(C)C
- A (MNXM35; chebi:13193), H4*, charge 0, SMILES [H][*]([H])([H])[H]
- H2O (WATER; mnx:WATER), H2O, charge 0, SMILES [H]O[H]

The same reaction in each source database:
- Rhea: all-trans-lycopene + dimethylallyl diphosphate + A + H2O = nonaflavuxanthin + AH2 + diphosphate

Names: lycopene elongase/hydratase (flavuxanthin-forming)
EC numbers: 2.5.1.149 (lycopene elongase/hydratase (flavuxanthin-forming))
Source identifiers: Rhea 56124
MetaNetX MNXR170644
